SynGO synapse annotation of Mdga1
GO-CAM causal activity model. Organism: Rattus norvegicus.
Rationale: Figure 8: authors designed new DNA vectors based on the CRISPR/Cas9 strategy to achieve single-cell knock-out of MDGA1 or MDGA2 in dissociated neurons. At DIV10, an almost doubling in the number of PSD-95 (DLG4) puncta per unit dendrite length without a change in PSD-95 area, was observed in rat hippocampal neurons expressing gRNAs to MDGA1 or MDGA2 relatively to control gRNA (Figure 8A-C). However, MDGAs knock-out has no effect on synaptic density in DIV 14 neurons (Figure 8, figure supplement 3). Authors conclude that both MDGA1 and MDGA2 mainly impair excitatory post-synaptic assembly in the early phase of synaptogenesis. Author summary; "We demonstrate that both MDGA1 and MDGA2 (Figure 1, 2) are essentially non-synaptically enriched molecules that exhibit fast diffusion in the dendritic membrane (Figure 3, 4). Moreover, the knock-down of MDGAs selectively increases excitatory synapse density (Figure 8) and as a consequence reduces the surface mobility of both NLGN1 (Figure 5, 6) and AMPARs (Figure 7), increases AMPAR-mediated mEPSC frequency and evoked EPSC amplitude (Figure 9), as well as NLGN1 phosphosignaling (Figure 6). Thus, by shielding a fraction of NLGN1 from binding to pre-synaptic NRXNs, MDGAs negatively regulates NLGN function in excitatory synaptic differentiation (Figure 10).". Experimental description: M&M: "Organotypic slice culture and single-cell electroporation. Organotypic hippocampal slice cultures were prepared from postnatal day 2 Sprague-Dawley rats" "DNA constructs Rat V5-MDGA1, V5-MDGA2, HA-MDGA1, HA-MDGA2, shMDGA1, shMORB (shCTRL), sh-RNA resistant HA-MDGA1 (rescue) constructs as described previously (Elegheert et al., 2017; Pettem et al., 2013) were kind gifts from A.M. Craig (University of British Columbia, Vancouver, OR). Mouse AP-tagged NLGN1, biotin ligase (BirAER), shMDGA2, and mApple-V5-MDGA2 rescue plasmids (Loh et al., 2016) were gifts from A. Ting (Stanford University, CA). AP-MDGA1 and AP-MDGA2 were generated by replacing the V5 tag of the V5-MDGA1 and V5-MDGA2 constructs, respectively, by the 15 amino acids AP tag (5'-GGCCTGAACGATATCTTCGAGGCCCAGAAGATCGAGTGGCACGAG-3') using the HD-In-Fusion kit (Takara). The linker 5'-GGAGGATCAGGAGGATCA-3' was added after the AP tag. AP-MDGA1 and AP-MDGA2 rescue constructs were generated by inserting the mutations responsible for the resistance to the respective shRNAs obtained from HA-MDGA1 and mApple-V5-MDGA2 rescue constructs, respectively, using the HD-In-Fusion kit. HA-MDGA2 rescue was created by replacing the AP tag from the AP-MGDA2 rescue construct by the HA tag using the HD-In-Fusion kit."
Gene products: Mdga1

Annotated activities:
1. activity of Mdga1 [PMID 35532105]
   part of: regulation of synapse maturation (occurs in glutamatergic synapse (part of hippocampal formation)) [PMID 35532105]